EC 2.3.2.25: N-terminal E2 ubiquitin-conjugating enzyme (BRENDA)
Reaction: S-ubiquitinyl-[E1 ubiquitin-activating enzyme]-L-cysteine + [acceptor protein]-N-terminal-amino acid = [E1 ubiquitin-activating enzyme]-L-cysteine + N-terminal-ubiquitinyl-[acceptor protein]
Class: Transferases > Acyltransferases > Aminoacyltransferases
Synonyms: E2 Ube2w, E2 ubiquitin-conjugating enzyme, Ubc16, UbcH6, UBE2E1, UBE2W, ubiquitin-conjugating enzyme (E2), ubiquitin-protein ligase W

Protein:
- Homo sapiens [Scaglione 2013]
- UBE2E1 (P51965); Homo sapiens [Schumacher 2013]
- Ube2o (Q6ZPJ3); Mus musculus [Xu 2019]
- Ube2w (Q8VDW4); Mus musculus, Mus musculus C57, Mus musculus C57BL/6 [Lei 2020, Wang 2018]
- UBE2W (Q96B02); Homo sapiens [Tatham 2013, Stewart 2016, Ye 2020]
- UBE2W (Q96B02) (isoform Ube2W); Homo sapiens [Tatham 2008]

Reaction and mechanism:
- S-ubiquitinyl-[E1 ubiquitin-activating enzyme]-L-cysteine + [acceptor protein]-N-terminal-amino acid = [E1 ubiquitin-activating enzyme]-L-cysteine + N-terminal-ubiquitinyl-[acceptor protein] (in contrast to other ubiquitin-conjugating enzymes which form an isopeptide bond, this enzyme catalyzes the formation of a peptide bond at the N-terminus of the acceptor protein); Homo sapiens [Scaglione 2013]

Natural substrates and products:
- S-ubiquitinyl-[E1 ubiquitin-activating enzyme]-L-cysteine + [acceptor protein]-N-terminal-amino acid -> [E1 ubiquitin-activating enzyme]-L-cysteine + N-terminal-ubiquitinyl-[acceptor protein]; Mus musculus, Mus musculus C57, Homo sapiens, Mus musculus C57BL/6 [Lei 2020, Stewart 2016, Xu 2019, Ye 2020, Wang 2018]
- S-ubiquitinyl-[E1 ubiquitin-activating enzyme]-L-cysteine + [huntingtin]-N-terminal-amino acid -> [E1 ubiquitin-activating enzyme]-L-cysteine + N-terminal-ubiquitinyl-[huntingtin]; Mus musculus, Mus musculus C57BL/6 [Wang 2018]
- S-ubiquitinyl-[E1 ubiquitin-activating enzyme]-L-cysteine + [NLRP1B]-N-terminal-amino acid -> [E1 ubiquitin-activating enzyme]-L-cysteine + N-terminal-ubiquitinyl-[NLRP1B] (NLRP1B inflammasome is ubiquitinylated at the N-terminal Leu248); Mus musculus [Xu 2019]

Substrates and products:
- Ube2w is not reactive toward free lysine and contains novel residues in its active site that are important for activity; product: to confirm N-terminal ubiquitination lysine-less and N-terminally blocked substrates are generated. The lysine-less substrate is ubiquinated, but not the N-terminally blocked one; Homo sapiens [Scaglione 2013]
- in vitro, UBE2W can modify the N-terminus of both alpha-synuclein and a tau tetra-repeat domain with a single ubiquitin. The reaction does not continue beyond monoubiquitination as UBE2W specifically recognizes disordered sequences at the N-terminus of the substrate; Homo sapiens [Ye 2020]
- the enzyme UBE2W is specific for N-terminal amine group, it interacts with E3 ligase of type RING, HECT, and RBR. Ube2W exhibits no intrinsic activity towards free lysine. Instead, Ube2W attaches Ub to the N-terminal alpha-amino group of proteins to form a Ub-fusion protein product.While still an aminolysis reaction and therefore not fundamentally different from the reaction with lysine, intrinsic reactivity assays revealed that Ube2W can transfer Ub to the alpha-amino group of small lysine-less peptides but not to free lysine. The preference for N-terminal modification by Ube2W may not be absolute, as the retroviral restriction RING E3 TRIM5alpha is monoubiquitylated by Ube2W despite being acetylated on its N-terminus. Ube2W may also facilitate isopeptide bond formation, possibly if an N-terminus is blocked. Nevertheless, the preference of Ube2W for disordered N-termini gives it a (so far) unique target selection mechanism for a primary modification event that can subsequently be exploited by other E2 enzymes to form Ub chains. The E2 Ube2W shows unique ability to monoubiquitylate proteins on their N-termini. Ube2W appears to monoubiquitylate the RING E3 ligases TRIM5alpha and TRIM21, a prerequisite for their K63 polyubiquitylation by Ube2N/Ube2V2; Homo sapiens [Stewart 2016]
- [ubiquitin-carrier protein E2]-S-ubiquitinyl-L-cysteine + [ataxin-3]-NH2 -> [ubiquitin-carrier protein E2]-L-cysteine + N-terminal-ubiquitinyl-[ataxin-3]; Homo sapiens [Scaglione 2013]
- [ubiquitin-carrier protein E2]-S-ubiquitinyl-L-cysteine + [protein-tau]-NH2 -> [ubiquitin-carrier protein E2]-L-cysteine + N-terminal-ubiquitinyl-[protein-tau]; Homo sapiens [Scaglione 2013]
- [ubiquitin-carrier protein Ubc16]-S-ubiquitinyl-L-cysteine + [CHIP]-NH2 -> [ubiquitin-carrier protein Ubc16]-L-cysteine + N-terminal-ubiquitinyl-[CHIP] (CHIP is a U-box E3 ubiquitin ligase known to interact productively with many E2 enzymes; product: isoform Ubc16 N-terminally mono-ubiquitinates the ubiquitin E3 ligase CHIP); Homo sapiens [Tatham 2008]
- [ubiquitin-carrier protein Ubc16]-S-ubiquitinyl-L-cysteine + [SUMO-2]-NH2 -> [ubiquitin-carrier protein Ubc16]-L-cysteine + N-terminal-ubiquitinyl-[SUMO-2] (product: isoform Ubc16 shows specific protein N-terminal monoubiquitylation activity. Ubc16 conjugates ubiquitin not only to its own N-terminus, but also to that of the small ubiquitin-like modifier SUMO in a manner dependent on the SUMO-targeted ubiquitin ligase RNF4, i.e. RING finger protein 4. N-terminal mono-ubiquitylation of SUMO-2 primes it for poly-ubiquitylation by the Ubc13-UEV1 ubiquitin-conjugating enzyme E2 variant 1 heterodimer); Homo sapiens [Tatham 2008]
- S-ubiquitinyl-[E1 ubiquitin-activating enzyme]-L-cysteine + [alpha-synuclein]-N-terminal-amino acid -> [E1 ubiquitin-activating enzyme]-L-cysteine + N-terminal-ubiquitinyl-[alpha-synuclein] (full-length alpha-synuclein); Homo sapiens [Ye 2020]
- S-ubiquitinyl-[E1 ubiquitin-activating enzyme]-L-cysteine + [huntingtin]-N-terminal-amino acid -> [E1 ubiquitin-activating enzyme]-L-cysteine + N-terminal-ubiquitinyl-[huntingtin] (the relatively disordered nature of the N-terminal domain of HTT predicts it to be a potential candidate target for Ube2W); Mus musculus, Mus musculus C57BL/6 [Wang 2018]
- S-ubiquitinyl-[E1 ubiquitin-activating enzyme]-L-cysteine + [NLRP1B]-N-terminal-leucine248 -> [E1 ubiquitin-activating enzyme]-L-cysteine + N-terminal-ubiquitinyl-[NLRP1B] (NLRP1B inflammasome); Mus musculus [Xu 2019]
- S-ubiquitinyl-[E1 ubiquitin-activating enzyme]-L-cysteine + [Rnf4]-N-terminal-amino acid -> [E1 ubiquitin-activating enzyme]-L-cysteine + N-terminal-ubiquitinyl-[Rnf4]; Mus musculus, Mus musculus C57 [Lei 2020]
- S-ubiquitinyl-[E1 ubiquitin-activating enzyme]-L-cysteine + [SUMO-2]-N-terminal-amino acid -> [E1 ubiquitin-activating enzyme]-L-cysteine + N-terminal-ubiquitinyl-[SUMO-2] (product: N-terminal mono-ubiquitylation of SUMO-2 primes it for poly-ubiquitylation by the Ubc13-UEV1 (ubiquitin-conjugating enzyme E2 variant 1) heterodimer); Homo sapiens [Tatham 2013]
- S-ubiquitinyl-[E1 ubiquitin-activating enzyme]-L-cysteine + [tau tetra-repeat domain]-N-terminal-Lys18 -> [E1 ubiquitin-activating enzyme]-L-cysteine + N-terminal-ubiquitinyl-[tau tetra-repeat domain]; Homo sapiens [Ye 2020]
- S-ubiquitinyl-[E1 ubiquitin-activating enzyme]-L-cysteine + [Ube2W]-N-terminal-amino acid -> [E1 ubiquitin-activating enzyme]-L-cysteine + N-terminal-ubiquitinyl-[Ube2W] (product: isoform Ube2W ubiquitylates its own N-terminus); Homo sapiens [Tatham 2013]
- S-ubiquitinyl-[N-terminal E2 ubiquitin-conjugating E2 enzyme]-L-cysteine + [CARP2 protein]-N-terminal-amino acid -> [N-terminal E2 ubiquitin-conjugating enzyme]-L-cysteine + N-ubiquitinyl-[ CARP2 protein]-N-terminal amino acid; Homo sapiens [Schumacher 2013]
- S-ubiquitinyl-[N-terminal E2 ubiquitin-conjugating E2 enzyme]-L-cysteine + [cIAP2 protein]-N-terminal-amino acid -> [N-terminal E2 ubiquitin-conjugating enzyme]-L-cysteine + N-ubiquitinyl-[ cIAP2 protein]-N-terminal amino acid; Homo sapiens [Schumacher 2013]
- S-ubiquitinyl-[N-terminal E2 ubiquitin-conjugating E2 enzyme]-L-cysteine + [MDM2 protein]-N-terminal-amino acid -> [N-terminal E2 ubiquitin-conjugating enzyme]-L-cysteine + N-ubiquitinyl-[ MDM2 protein]-N-terminal amino acid; Homo sapiens [Schumacher 2013]

Function:
- E2 structure-function analysis, overview. Ube2W recognizes and modifies disordered N-termini independently of substrate sequence through interactions between its own disordered C-terminal region and the substrate backbone. The requirement of a disordered N-terminus on its substrate explains the strict monoubiquitylating activity of Ube2W, as the N-terminus of Ub is highly structured and is therefore not a good substrate for Ube2W; Homo sapiens [Stewart 2016]
- amino acid W144 near the C-terminus of Ube2W is critically important for substrate binding; Mus musculus [Wang 2018]
- evolution (humans have about 40 E2s that are involved in the transfer of Ub or Ub-like (Ubl) proteins (e.g. SUMO and NEDD8). Common functional and structural features that define unifying themes among E2s, overview. Highly specific chain builders such as Ube2N, Ube2S, and Ube2R1 can only transfer their conjugated Ub to another Ub molecule. This leads to a division of labor among E2s in which one E2 initiates or primes chain synthesis and a second E2 builds and extends the polyUb chain. Ube2W is fundamentally different in its reactivity (and therefore, its substrates) from all other characterized E2s. Along with its unique reactivity profile, Ube2W has an unusual UBC domain); Homo sapiens [Stewart 2016]
- malfunction (knockdown of two E2s, Ube2o or Ube2t (EC 2.3.2.23), appears to be capable of suppressing LT-stimulated caspase-1 activation. siRNA knockdown of Ube2o expression in the engineered RAW-RA cells efficiently blocks RFP-ASC specks formation as well as release of cellular EGFP in response to LT stimulation); Mus musculus [Xu 2019]
- malfunction (the absence of Ube2W in HdhQ200 KI mice significantly increases levels of soluble monomeric mHTT while reducing insoluble oligomeric species. Ube2W null mice show an incompletely penetrant multi-organ defect and post-natal lethality. Mutational analysis reveals that neither wild-type Ube2W nor enzyme mutants alter cell viability. Ube2W deficiency results in decreased mHTT inclusion formation and reduced neurotoxicity, overview. Ube2W deficiency does not alter transcript levels of Htt or striatal markers in HdhQ200 mice); Mus musculus [Wang 2018]
- malfunction (the expression levels of UBE2W in mouse testes are significantly deceased in the testes with hypospermatogenesis. When UBE2W expression is successfully downregulated in spermatogenic cells, the rate of apoptosis is significantly increased and the P53/Bcl-2/caspase 6/caspase 9 signal pathways are activated. UBE2W downregulation promotes cell apoptosis and correlates with hypospermatogenesis); Mus musculus [Lei 2020]
- metabolism (UBE2W expression correlates with testis development and hypospermatogenesis. UBE2W expression affects cell apoptosis by P53/Bcl-2/caspase 6/caspase 9 signal pathways, quantitative RT-PCR expression analysis, overview); Mus musculus [Lei 2020]
- metabolism (the N-end rule E3 ligase UBR2 is required for LT-induced NLRP1B inflammasome activation. LT is known to cleave NLRP1B after Lys44. The cleaved NLRP1B, bearing an N-terminal leucine, is targeted by UBR2-mediated ubiquitination and degradation. UBR2 partners with the E2 ubiquitin-conjugating enzyme UBE2O in this process. NLRP1B undergoes constitutive autocleavage before the C-terminal CARD domain. UBR2-mediated degradation of LT-cleaved NLRP1B thus triggers release of the noncovalent-bound CARD domain for subsequent caspase-1 activation. Metabolic pathway, overview); Mus musculus [Xu 2019]
- metabolism (the proteasome can target soluble oligomers assembled from ubiquitin-modified proteins independently of its peptidase activity, consistent with our recently reported fibril-fragmenting activity. Proteasomes are able to target oligomers assembled from N-terminally ubiquitinated proteins. The results suggest a possible disassembly mechanism by which N-terminal ubiquitination and the proteasome may together impede aggregate formation); Homo sapiens [Ye 2020]
- metabolism (ubiquitin (Ub) conjugation requires the sequential action of enzymes to target ubiquitin to substrates: Ub activating enzyme (E1), Ub conjugating enzyme (E2) and Ub ligase (E3). Given the diversity in Ub-chain lengths, linkages and substrate attachment sites, dramatically different kinds of ubiquitination can occur. Ube2W can function with various ubiquitin ligases including the C-terminus of Hsc-70-interacting protein (CHIP) and the BRCA1/BARD1 complex to mono-ubiquitinate select substrates at their N-termini); Mus musculus [Wang 2018]
- metabolism (ubiquitin-conjugating enzymes (E2s) are the central players in the trio of enzymes responsible for the attachment of ubiquitin (Ub) to cellular proteins. E2 regulation mechanisms, overview); Homo sapiens [Stewart 2016]
- physiological function (UBE2O can mediate the ubiquitination of many different substrates. It is involved in cancer. UBE2O may also regulate other biological processes through UBR2-dependent or UBR2-independent N-end rule pathways. The E2 ubiquitin-conjugating enzyme UBE2O partners with UBR2, an E3 ubiquitin ligase of the N-end rule degradation pathway. UBR2 functions together with UBE2O mediating NLRP1B inflammasome activation. UBE2O is the bona fide E2 enzyme controlling LT-induced NLRP1B inflammasome activation. UBR2-UBE2O ubiquitination pathway mediates degradation of LT-cleaved NLRP1B, which releases its C-terminal CARD domain for subsequent caspase-1 activation); Mus musculus [Xu 2019]
- physiological function (UBE2W can modify the N-terminus of proteins with ubiquitin. An engineered N-terminal ubiquitin modification changes the aggregation process of both proteins, resulting in the formation of structurally distinct aggregates. The mammalian proteasome holoenzyme can target oligomers assembled from ubiquitinated tau aggregation domain (tauK18) and alpha-synuclein (alphaS), both tauK18 and alphaS may become ubiquitinated on the N-terminus by UBE2W enabling the proteasomes to target and remove oligomers assembled from these modified proteins. The reaction does not continue beyond monoubiquitination as UBE2W specifically recognizes disordered sequences at the N-terminus of the substrate); Homo sapiens [Ye 2020]
- physiological function (Ube2W is an E2 ubiquitin-conjugating enzyme with specific protein N-terminal monoubiquitylation activity. Ube2W conjugates ubiquitin to its own N-terminus, but also to that of the small ubiquitin-like modifier SUMO in a manner dependent on the SUMO-targeted ubiquitin ligase RNF4, i.e.RING finger protein 4); Homo sapiens [Tatham 2013]
- physiological function (humans have about 40 E2s that are involved in the transfer of Ub or Ub-like (Ubl) proteins (e.g. SUMO and NEDD8). Although the majority of E2s are only twice the size of Ub, this remarkable family of enzymes performs a variety of functional roles. Ube2W exhibits no intrinsic activity towards free lysine. Instead, Ube2W attaches Ub to the N-terminal alpha-amino group of proteins to form a Ub-fusion protein product. While still an aminolysis reaction and therefore not fundamentally differ not from the reaction with lysine, intrinsic reactivity assays revealed that Ube2W can transfer Ub to the alpha-amino group of small lysine-less peptides but not to free lysine. This feature distinguishes Ube2W as fundamentally different in its reactivity (and therefore, its substrates) from all other characterized E2s. Along with its unique reactivity profile, Ube2W has an unusual UBC domain. Ube2W recognizes and modifies disordered N-termini independently of substrate sequence through interactions between its own disordered C-terminal region and the substrate backbone. The requirement of a disordered N-terminus on its substrate explains the strict monoubiquitylating activity of Ube2W, as the N-terminus of Ub is highly structured and is therefore not a good substrate for Ube2W. The preference for N-terminal modification by Ube2W may not be absolute, as the retroviral restriction RING E3 TRIM5alpha is monoubiquitylated by Ube2W despite being acetylated on its N-terminus. Ube2W may also facilitate isopeptide bond formation, possibly if an N-terminus is blocked. Nevertheless, the preference of Ube2W for disordered N-termini gives it a (so far) unique target selection mechanism for a primary modification event that can subsequently be exploited by other E2 enzymes to form Ub chains. Ube2W may work as a chain-initiating E2 in the innate immune response where K63-linked chains play a critical role); Homo sapiens [Stewart 2016]
- physiological function (the ubiquitin conjugating enzyme Ube2W regulates solubility of the Huntington's disease protein, huntingtin (HTT). Potential function of the non-canonical ubiquitin-conjugating enzyme, Ube2W, in the polyQ neurodegenerative disease, Huntington's Disease (HD). Ube2W increases HTT inclusion formation in cultured cells. The effect of Ube2W on HTT most likely occurs post-translationally. But as an E2 that ubiquitinates N-termini, Ube2W can act cotranslationally by interacting with the nascent N-terminal polypeptide as it exits the ribosome and thus alter the rate of HTT protein synthesis itself); Mus musculus [Wang 2018]
- physiological function (ubiquitin conjugating enzyme (E2) is crucial for mediating N-terminal ubiquitination. Enzyme UBE2W is involved in male infertility, correlation between UBE2W expression and hypospermatogenesis, overview. UBE2W promotes ubiquitin chain formation in response to DNA damage by interacting with Rnf4); Mus musculus [Lei 2020]

Localisation:
- cytoplasm; Mus musculus [Lei 2020]
- cytosol; Mus musculus [Xu 2019, Wang 2018]
- nucleoplasm; Mus musculus [Lei 2020]

Source tissue:
- GC-1 spg cell (a spermatogonia cell line); Mus musculus [Lei 2020]
- GC-2 cell (a spermatocyte cell line); Mus musculus [Lei 2020]
- HEK-293T cell; Homo sapiens [Ye 2020]
- macrophage; Mus musculus [Xu 2019]
- neuron (primary cell culture from cortical neurons); Mus musculus [Wang 2018]
- spermatocyte; Mus musculus [Lei 2020]
- spermatogonium; Mus musculus [Lei 2020]
- testis (the expression levels of UBE2W in mouse testes are gradually elevated from 2 to 10 weeks, but they are significantly deceased in the testes with hypospermatogenesis); Mus musculus [Lei 2020]

Variants:
- absence of Ube2W increases soluble, monomeric mutant huntingtin (HTT) in a knock-in mouse model of Huntington's disease. The absence of Ube2W in HdhQ200 KI mice significantly increases levels of soluble monomeric mHTT while reducing insoluble oligomeric species; Mus musculus [Wang 2018]
- generation of E2-knockdown macrophages, siRNA knockdown of Ube2o expression in engineered RAW-RA cells, Ube2o knockdown efficiency is measured by quantitative PCR; Mus musculus [Xu 2019]
- specific downregulation of enzyme UBE2W in spermatogenic cells by murine UBE2W-specific shRNA. UBE2W downregulation promotes cell apoptosis and correlates with hypospermatogenesis. UBE2W upregulation is performed by a recombinant lentivirus containing murine UBE2W; Mus musculus [Lei 2020]
- to obtain homogenous and pure ubiquitin (Ub)-modified alphasynuclein (alphaS) and tauK18, engineered constructs that expressed fusion proteins with a single Ub moiety immediately before the first residue of alphaS or tauK18 (Ub-alphaS and Ub-tauK18) are genetically engineered. These engineered N-terminal Ub-fusion proteins are protected from deubiquitination by a Gly76Ser substitution of the C-terminal residue of Ub. No filamentous aggregates from Ub-alphaS are detected under TEM, thus, the morphology of filamentous aggregates is affected by N-terminal Ub modification. Meanwhile, oligomers from both tauK18 and Ub-tauK18 are reproducibly detected early in the aggregation process. An apparent reduction of the fraction of soluble oligomers with time is detected in both unmodified and Ub-modified tauK18 beyond 50 and 70 h, respectively. Comparisons of modified and unmodified proteins' aggregation behaviour, overview. Proteasomes are able to target Ub-modified aggregates; Homo sapiens [Ye 2020]
- C91A (site-directed mutagenesis of an active site residue, the mutation eliminates the ability of Ube2W to transfer ubiquitin (Ub) to substrates while still allowing Ube2W to bind substrates, it disrupts Ube2W-mediated ubiquitination); Mus musculus [Wang 2018]
- W144E (site-directed mutagenesis, the mutation eliminates substrate binding and disrupts Ube2W-mediated ubiquitination); Mus musculus [Wang 2018]

Subunits:
- UBE2W shows the UBC domain organization; Homo sapiens [Stewart 2016]
- monomer (1 * 22400, calculated from amino acid sequence); Homo sapiens [Schumacher 2013]

Molecular weight:
- 22400 Da (1 * 22400, calculated from amino acid sequence); Homo sapiens [Schumacher 2013]

pH optimum:
- 7.5 (assay at); Homo sapiens [Scaglione 2013, Ye 2020]

Temperature optimum:
- 25 °C (assay at); Homo sapiens [Ye 2020]
- 37 °C (assay at); Homo sapiens [Scaglione 2013]

Cloning:
- gene UBE2O, recombinant coexpression of Myc-tagged UBE2O and Flag-tagged UBR2 in HEK-293T cells; Mus musculus [Xu 2019]
- gene UBE2W, recombinant expression in HEK-293 cells. When wild-type Ube2W is coexpressed with Httex1Q103, inclusion number and size significantly increases, whereas coexpression of either Ube2W mutant markedly decreases Httex1Q103 inclusion number and average size; Mus musculus [Wang 2018]
- gene Ube2w, recombinant expression of a recombinant lentivirus containing murine UBE2W; Mus musculus [Lei 2020]
- recombinant expression of biotin-tagged enzyme in HEK-293T cells; Homo sapiens [Ye 2020]

Purification:
- recombinant biotin-tagged enzyme from HEK-293T cells by NeutrAvidin affinity chromatography, release from the coloumn by TEV protease cleavage; Homo sapiens [Ye 2020]

Application:
- diagnostics (UBE2W downregulation promotes cell apoptosis and correlates with hypospermatogenesis, which may be helpful for the diagnosis of male infertility); Mus musculus [Lei 2020]

Names used:
- E2 Ube2w; Homo sapiens [Scaglione 2013]
- E2 ubiquitin-conjugating enzyme; Homo sapiens, Mus musculus [Scaglione 2013, Xu 2019]
- Ubc16; Homo sapiens [Tatham 2008, Tatham 2013, Stewart 2016]
- UbcH6; Homo sapiens [Schumacher 2013]
- UBE2E1; Homo sapiens [Schumacher 2013]
- UBE2O; Mus musculus [Xu 2019]
- UBE2W; Homo sapiens, Mus musculus [Tatham 2008, Scaglione 2013, Tatham 2013, Lei 2020, Stewart 2016, Ye 2020, Wang 2018]
- ubiquitin conjugating enzyme; Mus musculus [Wang 2018]
- ubiquitin conjugating enzyme E2; Mus musculus [Lei 2020]
- ubiquitin-conjugating enzyme (E2); Homo sapiens [Schumacher 2013]
- ubiquitin-conjugating enzyme E2; Homo sapiens [Stewart 2016]
- ubiquitin-protein ligase W; Homo sapiens [Tatham 2008]

References:
[Tatham 2008] Tatham, M.H.; Geoffroy, M.C.; Shen, L.; Plechanovova, A.; Hattersley, N.; Jaffray, E.G.; Palvimo, J.J.; Hay, R.T. RNF4 is a poly-SUMO-specific E3 ubiquitin ligase required for arsenic-induced PML degradation (2008), Nat. Cell Biol., 10, 538-546.
[Scaglione 2013] Scaglione, K.M.; Basrur, V.; Ashraf, N.S.; Konen, J.R.; Elenitoba-Johnson, K.S.; Todi, S.V.; Paulson, H.L. The ubiquitin-conjugating enzyme (E2) Ube2w ubiquitinates the N terminus of substrates (2013), J. Biol. Chem., 288, 18784-18788.
[Tatham 2013] Tatham, M.H.; Plechanovova, A.; Jaffray, E.G.; Salmen, H.; Hay, R.T. Ube2W conjugates ubiquitin to alpha-amino groups of protein N-termini (2013), Biochem. J., 453, 137-145.
[Schumacher 2013] Schumacher, F.R.; Wilson, G.; Day, C.L. The N-terminal extension of UBE2E ubiquitin-conjugating enzymes limits chain assembly (2013), J. Mol. Biol., 425, 4099-4111.
[Lei 2020] Lei, B.; Xie, L.; Zhang, S.; Lv, D.; Shu, F.; Deng, Y. UBE2W down-regulation promotes cell apoptosis and correlates with hypospermatogenesis (2020), Andrologia, 52, e13474 .
[Stewart 2016] Stewart, M.D.; Ritterhoff, T.; Klevit, R.E.; Brzovic, P.S. E2 enzymes more than just middle men (2016), Cell Res., 26, 423-440 .
[Xu 2019] Xu, H.; Shi, J.; Gao, H.; Liu, Y.; Yang, Z.; Shao, F.; Dong, N. The N-end rule ubiquitin ligase UBR2 mediates NLRP1B inflammasome activation by anthrax lethal toxin (2019), EMBO J., 38, e101996 .
[Ye 2020] Ye, Y.; Klenerman, D.; Finley, D. N-terminal ubiquitination of amyloidogenic proteins triggers removal of their oligomers by the proteasome holoenzyme (2020), J. Mol. Biol., 432, 585-596 .
[Wang 2018] Wang, B.; Zeng, L.; Merillat, S.A.; Fischer, S.; Ochaba, J.; Thompson, L.M.; Barmada, S.J.; Scaglione, K.M.; Paulson, H.L. The ubiquitin conjugating enzyme Ube2W regulates solubility of the Huntingtons disease protein, huntingtin (2018), Neurobiol. Dis., 109, 127-136 .